Pathway figure: Polyphenols for Livestock Feed: Sustainable Perspectives for Animal Husbandry?
Paper: Polyphenols for Livestock Feed: Sustainable Perspectives for Animal Husbandry?. Marialuisa Formato, et al. Molecules. 2022 Nov;27(22):7752. PMC9693569, F1
Candidate Homo sapiens genes, from OCR of the figure and alias matching: KLHL27, RRH, OMG

Caption: Schematic of the main biosynthetic pathways in plants to achieve phenols and polyphenols. Shikimic acid is the precursor of simple phenols and phenylpropanoids (hydroxycinnamic acid, coumarin lignans and lignins), which upon reacting with polyketides by acetate/malonate pathway favours the synthesis of flavonoids, stilbenes, flavolignans, and structurally related compounds. Terpenoid quinones are also produced when shikimic acid derivatives react with polyisoprenyl chains. The acetate pathway leads to fatty acid biosynthesis, by FAS enzyme, or poly-β-keto chains, which upon undergoing intramolecular reaction by polyketide synthase, leads to simple phenols, generally characterized by meta-substitution, or more complex compounds such as anthraquinones and aflatoxins. Three units of acetyl CoA combined by Claisen and aldol reactions lead to mevalonic acid, from which isopentenyl pyrophosphate (IPP) or dimethylallyl pyrophosphate (DMAPP) are synthetized. Methylerythritol 4-phosphate (MEP) is also a precursor of IPP/DMAPP. The two isoprene units are involved in the biosynthesis of terpenes, classified according to number of carbons. Essential oils (EOs), which are mixtures of low-molecular-weight terpenes, as well as triterpenic saponins, are deeply investigated for their pharmacological applications and different actions on ruminant health [,]. Alkaloids are biosynthesized by different precursors (the main classes from anthranilic acid, aromatic amino acids, ornithine and lysine are indicated). GGPP = geranylgeranyl diphosphate; GFPP = geranyl farnesyl diphosphate.
